CggR regulon
Staphylococcus haemolyticus JCSC1435, RegPrecise 3

Biological process: Glycolysis
Effector: Fructose-1,6-diphosphate
Regulator family: SorC
Regulator locus tag: SH2114
Regulog: CggR - Staphylococcaceae
Regulator type: Transcription factor
Regulation mode: repressor
Size: 6 genes in 1 operons
Method: comparative genomics reconstruction; positions are relative to the first gene's start codon

Regulated operons:
- cggR-gap-pgk-tpiA-pgm-eno. Site: TTTTGTCCCGCGCGGGACACAA at -81 (score 6.7). Genes: cggR (SH2114): Transcriptional regulator of central glycolytic gene, SorC family; gap (SH2113): NAD-dependent glyceraldehyde-3-phosphate dehydrogenase (EC 1.2.1.12); pgk (SH2112): Phosphoglycerate kinase (EC 2.7.2.3); tpiA (SH2111): Triosephosphate isomerase (EC 5.3.1.1); pgm (SH2110): 2,3-bisphosphoglycerate-independent phosphoglycerate mutase (EC 5.4.2.1); eno (SH2109): Enolase (EC 4.2.1.11).
